New and Emerging Targeted Therapies for Advanced Breast Cancer
New and Emerging Targeted Therapies for Advanced Breast Cancer. Kristie H. Lau, et al. Int J Mol Sci. 2022 Feb;23(4):2288. PMC8874375, F2

The HER2 signaling pathway and mechanisms of HER2 signaling inhibition. The left-most receptor signaling pathway depicts the mechanism and binding of trastuzumab monoclonal antibody. The receptor pathway second to the left depicts the mechanism and binding of the pertuzumab monoclonal antibody. The receptor pathway second to the right depicts the mechanism of TKIs. Finally, the right-most receptor pathway depicts a normal uninhibited HER2 signaling pathway upon ligand binding. HER2: human epidermal growth factor receptor 2; HER3: human epidermal growth factor receptor 3; TKIs: tyrosine kinase inhibitors; PI3K: Phosphoinositide 3-kinase; Akt: protein kinase B.

Candidate Homo sapiens genes, from OCR of the figure and alias matching: RASSF8, ERBB2, ERBB3, PIK3CA, PIK3CB, PIK3CD, PIK3CG, PIK3R3, PIK3R4, PIK3R5, PIK3R6, PIK3R1, PIK3R2, AKT1, AKT2, AKT3
